DCTD: innate immunity interactions
Curated in InnateDB. Organism: Homo sapiens.

- DCTD interacts with ELAVL1 (physical association; DCTD rna). anti bait coimmunoprecipitation, epithelial cell, cervical cancer cell line, PMID 19322201